Relations of Homo sapiens MIR3161 in Comparative Toxicogenomics Database, through Pathway Commons

MIR3161 is affected by sodium arsenite [PMID 28972549].